diaoxinxuekang
Mus musculus, Comparative Toxicogenomics Database, MeSH C083097

Interactions in context:
- diaoxinxuekang inhibits the reaction [Lipopolysaccharides results in increased expression of IL1B mRNA] (PMID 26571085)
- diaoxinxuekang inhibits the reaction [Lipopolysaccharides results in increased expression of IL6 mRNA] (PMID 26571085)
- diaoxinxuekang inhibits the reaction [Lipopolysaccharides results in decreased expression of PTGS2 mRNA] (PMID 26571085)
- diaoxinxuekang inhibits the reaction [Lipopolysaccharides results in decreased expression of PTGS2 protein] (PMID 26571085)
- diaoxinxuekang inhibits the reaction [Lipopolysaccharides results in increased phosphorylation of and affects the localization of RELA protein] (PMID 26571085)
- diaoxinxuekang inhibits the reaction [Carrageenan results in increased expression of TNF protein] (PMID 26571085)
- diaoxinxuekang inhibits the reaction [Lipopolysaccharides results in increased expression of TNF mRNA] (PMID 26571085)

Effects on cell and tissue processes:
- diaoxinxuekang inhibits the reaction [[Carrageenan affects nitric oxide metabolic process] which results in increased abundance of Nitric Oxide] (PMID 26571085)
- diaoxinxuekang inhibits the reaction [[Carrageenan affects prostaglandin metabolic process] which results in increased abundance of Dinoprostone] (PMID 26571085)
- diaoxinxuekang inhibits the reaction [[Lipopolysaccharides affects prostaglandin metabolic process] which results in increased abundance of Dinoprostone], in RAW 264.7 Cells (PMID 26571085)
- diaoxinxuekang inhibits the reaction [[Lipopolysaccharides affects protein import into nucleus] which results in increased import of RELA protein modified form], in RAW 264.7 Cells (PMID 26571085)
